1,4-dihydroxy-2-naphthoate biosynthesis in Synechococcus sp. (strain RCC307)

Class: Quinol/quinone metabolism

Sub-pathway: 1,4-dihydroxy-2-naphthoate from chorismate
Step 2 of 7: 2-succinyl-5-enolpyruvyl-6-hydroxy-3-cyclohexene-1-carboxylate synthase, gene menD (SynRCC307_1140), UniProt A5GT34, EC 2.2.1.9
  isochorismate + 2-oxoglutarate + H(+) = 5-enolpyruvoyl-6-hydroxy-2-succinyl-cyclohex-3-ene-1-carboxylate + CO2 [RHEA:25593]
  Cofactors: Mg(2+), Mn(2+), thiamine diphosphate
  Evidence for the pathway: by sequence model
Step 7 of 7: 1,4-dihydroxy-2-naphthoyl-CoA hydrolase, gene SynRCC307_2256, UniProt A5GWA0, EC 3.1.2.28
  1,4-dihydroxy-2-naphthoyl-CoA + H2O = 1,4-dihydroxy-2-naphthoate + CoA + H(+) [RHEA:26309]
  Evidence for the pathway: by sequence model
